Organism: Mus musculus
EC: 2.7.1.48
Specific function: Phosphorylates uridine and cytidine to uridine monophosphate and cytidine monophosphate. Does not phosphorylate deoxyribonucleosides or purine ribonucleosides. Can use ATP or GTP as a phosphate donor. Can also phosphorylate cytidine and uridine nucleoside analogs such as 6-azauridine, 5-fluorouridine, 4-thiouridine, 5-bromouridine, N(4)-acetylcytidine, N(4)-benzoylcytidine, 5-fluorocytidine, 2-thiocytidine, 5-methylcytidine, and N(4)-anisoylcytidine (By similarity).
Domains: PRK (PF00485)

## Reactions
reaction R00964 (experimental data)
reaction R00513 (experimental data)
reaction R00516 (experimental data)
reaction R00517 (experimental data)
reaction R00962 (experimental data)
reaction R00967 (experimental data)
reaction R00968 (experimental data)
reaction R00970 (experimental data)
reaction R01548 (experimental data)
reaction R01549 (experimental data)
reaction R01880 (experimental data)
reaction R02091 (experimental data)
reaction R02096 (experimental data)
reaction R02097 (experimental data)
reaction R02327 (experimental data)
reaction R02332 (experimental data)
reaction R02371 (experimental data)
reaction R02372 (experimental data)
reaction R08232 (experimental data)

## Associated metabolites
4-Thiouridine; 6-Azauridine

## Pathways
CTP biosynthesis via salvage pathway; Drug metabolism - other enzymes (map00983); Pyrimidine metabolism (map00240); UMP biosynthesis via salvage pathway

## Gene Ontology
Biological process: UMP salvage; CTP salvage
Cellular component: cytosol; cytoplasm; intracellular membrane-bounded organelle
Molecular function: ATP binding; identical protein binding; uridine kinase activity

## References
PMID 15489334, PMID 11306702, PMID 21183079

Protein: Uridine-cytidine kinase 2 (gene UCK2, UniProt Q99PM9, HMDBP12320); also called UCK 2, Cytidine monophosphokinase 2, Uridine monophosphokinase 2